Pathway figure: Alpha-TEA as a stimulator of tumor autophagy and enhancer of antigen cross-presentation
Paper: α-TEA as a stimulator of tumor autophagy and enhancer of antigen cross-presentation. Tobias Hahn, et al. Autophagy. 2013 Mar 1;9(3):429-431. PMC3590268, F1

Caption: Figure 1. α-TEA-mediated antitumor activity is mediated by three mechanisms. First, α-TEA targets tumor cell mitochondria and generates reactive oxygen species (ROS), and causes membrane depolarization resulting in activation of the intrinsic apoptotic pathway (blue). Second, α-TEA triggers tumor cell autophagy and autophagic death (orange) that in addition to apoptotic cell death contributes to tumor cell destruction. Autophagosome formation requires lipidated LC3-II that is generated from LC3-I through attachment of a phosphatidylethanolamine (PE) residue. ATG4 catalyzes an earlier step needed for this PE conjugation, but also acts as a deconjugating enzyme for recycling LC3-I. Oxidation of ATG4 by ROS inhibits the delipidation of LC3, thus promoting accumulation of LC3-II and autophagosomes. Third, α-TEA also activates a tumor-specific immune response (green) by generation of autophagosomes containing tumor antigens that are taken up by professional antigen-presenting cells (APC). After processing, tumor antigens are either cross-presented to CD8+ T cells or directly presented to CD4+ T cells. The resulting antitumor T cell response is the third front of attack of the tumor leading to its destruction.
